Curated chemical-gene interactions, Comparative Toxicogenomics Database
Organism: organism not stated

Interactions in context:
- ADH5 protein results in increased metabolism of the compound (PMID 21920416)
- DDAH1 protein inhibits the reaction [the compound results in increased expression of BAX protein] (PMID 24140967)
- DDAH1 protein inhibits the reaction [the compound results in increased expression of CASP3 protein modified form] (PMID 24140967)
- DDAH1 protein inhibits the reaction [the compound results in increased expression of DDIT3 protein] (PMID 24140967)
- DDAH1 protein inhibits the reaction [the compound results in increased expression of PARP1 protein modified form] (PMID 24140967)
- DDAH1 protein inhibits the reaction [the compound results in increased phosphorylation of EIF2AK3 protein] (PMID 24140967)
- DDAH1 protein inhibits the reaction [the compound results in increased phosphorylation of EIF2A protein] (PMID 24140967)
- DDAH1 protein inhibits the reaction [the compound results in increased phosphorylation of ERN1 protein] (PMID 24140967)
- DDAH1 protein results in decreased susceptibility to the compound (PMID 24140967)
- [[MB protein co-treated with Hydrogen Peroxide] results in increased oxidation of Dimethyl Sulfoxide] which results in increased chemical synthesis of the compound (PMID 3199797)
- [L-161982 binds to and results in decreased activity of PTGER4 protein] inhibits the reaction [Misoprostol results in increased susceptibility to the compound] (PMID 16360148)
- [L-161982 binds to and results in decreased activity of PTGER4 protein] which results in decreased susceptibility to the compound (PMID 16360148)

Effects on cell and tissue processes:
- DDAH1 protein inhibits the reaction [the compound results in increased apoptotic process], in Lung, Epithelial Cells, Cell Line, Tumor (PMID 24140967)
- the compound results in increased tear secretion, in Lacrimal Apparatus (PMID 27545873)

Compound: Formaldehyde (MeSH D005557)
